Signaling cascades that regulate the intrinsic and extrinsic pathways of apoptosis
The Role of microRNAs in Helicobacter pylori Pathogenesis and Gastric Carcinogenesis. Jennifer M. Noto, et al. Front Cell Infect Microbiol. 2011;1:21. PMC3417373, Figure 4

Signaling cascades that regulate the intrinsic and extrinsic pathways of apoptosis. TNFα signaling leads to activation of NF-κB and the anti-apoptotic protein XIAP. Other receptors that detect survival factors, such as growth factors and cytokines, induce ERK1/2 and PI3K/Akt signaling cascades that ultimately result in the inhibition of the pro-apoptotic protein, Bad. In contrast, upon removal of survival factors, these receptors can signal via JNK to induce the pro-apoptotic protein, Bax. Pro-apoptotic and anti-apoptotic proteins govern the intrinsic pathway of cell death, which results in the release of cytochrome c from the mitochondria and induction of the caspase cascade. Signaling through death receptors initiate the extrinsic pathway of apoptosis, leading to the induction of caspases and cell death. There are numerous miRNAs that regulate each of these pathways and dysregulation of these miRNAs can lead to anti-apoptotic and tumorigenic responses.

Possible Homo sapiens genes, matched automatically to the figure's text: MIF, FGFR2, FADD, PTEN, BID, BAD, BAX, XIAP, BNIP3L, EGR2
